SynGO synapse annotation of Gria1
Organism: Rattus norvegicus
Type: Gene Ontology causal activity model
Rationale: To elucidate mechanisms that control and execute activity-dependent synaptic plasticity, GluA1 receptors with an electrophysiological tag were expressed in rat hippocampal neurons. Long-term potentiation (LTP) or increased activity of the calcium/calmodulin-dependent protein kinase II (CaMKII) induced delivery of tagged GluA1 into synapses. This effect was not diminished by mutating the CaMKII phosphorylation site on GluA1, but was blocked by mutating a predicted PDZ domain interaction site. These results show that LTP and CaMKII activity drive GluA1 to synapses by a mechanism that requires the association between GluA1 and a PDZ domain protein.. Experimental description: Personal communication with authors confirmed that over-expressed GluA1 is of rat species.
Gene products: Gria1

Annotated activities:
1. transmitter-gated monoatomic ion channel activity involved in regulation of postsynaptic membrane potential, enabled by Gria1 [PMID 10731148]
   occurs in: glutamatergic synapse (part of hippocampal formation) [PMID 10731148]